# Isoajmaline
KEGG compound C09217

Properties:
  Formula: C20H26N2O2
  Exact mass: 326.1994
  Mol weight: 326.43

Cross-references:
  CAS: 6989-79-3
  PubChem: 11408
  KNApSAcK: C00024344
  NIKKAJI: J470.529G
